myt1b (ZFIN:ZDB-GENE-090313-67)
GO-CAM causal activity model. Organism: Danio rerio.

Annotated activities:
- myt1b acts causally upstream of or within pancreatic A cell development [PMID 28327131]